# NrrA regulon

Organism: Nostoc sp. PCC 7120
Source: CollecTF

Activated targets (2):
- all1272: site AAAGTCA at NC_003272.1:1513171-1513177, EMSA, Multiple sequence alignment (MSA), qRT-PCR [RNA], Visual sequence inspection, PMID 21926170
- alr2339: site AATGTCA at NC_003272.1:2820798-2820804, EMSA, Visual sequence inspection, PMID 21926170

Regulator gene: K7WA79
